Two enzymes, InhA and KasA, have been proposed as targets for INH
The isoniazid-NAD adduct is a slow, tight-binding inhibitor of InhA, the Mycobacterium tuberculosis enoyl reductase: Adduct affinity and drug resistance. Richa Rawat, et al. Proc Natl Acad Sci U S A. 2003 Nov 25;100(24):13881-13886. PMC283515, Scheme 2

Two enzymes, InhA and KasA, have been proposed as targets for INH. Both are members of the type II dissociated fatty acid biosynthesis pathway (FASII) in M. tuberculosis (), consistent with the observation that INH interferes with the biosynthesis of mycolic acids, very long chain fatty acid components of the mycobacterial cell wall. InhA, an enoyl reductase that catalyzes the NADH-dependent reduction of long chain trans-2-enoyl-acyl carrier proteins (ACPs), was first identified as a target by Jacobs and coworkers (, ) who observed mutations in the inhA gene in INH-resistant clinical isolates and identified a point mutant (S94A) that conferred resistance to INH and ethionamide in Mycobacterium smegmatis and in Mycobacterium bovis. Subsequently, Blanchard, Sacchettini, and coworkers (–) demonstrated that InhA was inhibited in vitro by a covalent adduct formed between activated INH and the nicotinamide head group of NAD (). InhA mutations observed in INH-resistant clinical isolates were found to be localized to the cofactor binding site and were shown to result in decreased affinity of the purified enzyme for NADH (, ), consistent with the hypothesis that binding of NADH to the enzyme precedes adduct formation. In addition, Vilcheze et al. () used a temperature-sensitive mutation in the inhA gene to show that the phenotypic response to InhA inactivation in M. smegmatis was identical to that caused by treatment with INH, thereby validating InhA as a target for drug discovery. However, although there is convincing evidence that InhA is inhibited by INH, Barry and coworkers () have also proposed that KasA, one of three ketoacyl synthases in the FASII pathway (), is a target for INH in vivo. Subsequent experiments involving the effect of drugs on gene (, ) and protein expression (), and studying the effect of InhA and KasA expression on drug resistance (, ), have highlighted the apparent complexity in the mode of action of INH.

Possible Homo sapiens genes, matched automatically to the figure's text: INHA, NDUFAB1, MCAT
